Citrate-Lyase-Citryl-Form (cpd36175) in ModelSEED biochemistry

formula C35H49N8O27P3R2S, charge -4; SMILES *[NH2+][C@@H](COP(=O)([O-])OC[C@H]1O[C@H](O[C@@H]2[C@H](O)[C@@H](COP(=O)([O-])OP(=O)([O-])OCC(C)(C)[C@@H](O)C(=O)NCCC(=O)NCCSC(=O)CC(O)(CC(=O)[O-])C(=O)[O-])O[C@H]2n2cnc3c(N)ncnc32)[C@H](O)[C@@H]1O)C(*)=O

Synonyms: a [citrate (pro-3S)-lyase](citryl form); a [citrate-lyase] (citryl form); a citryl-holo [citrate lyase acyl-carrier protein]

MetaCyc Citrate-Lyase-Citryl-Form

Formed in:
- Citrate + CITRATE-LYASE <=> Acetate + Citrate-Lyase-Citryl-Form (rxn43073, EC 2.8.3.10)
Consumed in:
- Citrate-Lyase-Citryl-Form <=> Oxaloacetate + CITRATE-LYASE (rxn41880)